UMP biosynthesis via de novo pathway in Staphylococcus aureus (strain MW2)

Class: Pyrimidine metabolism

Sub-pathway: (S)-dihydroorotate from bicarbonate
Step 1 of 3: Carbamoyl phosphate synthase small chain, gene carA (MW1085), UniProt P63730, EC 6.3.5.5
  hydrogencarbonate + L-glutamine + 2 ATP + H2O = carbamoyl phosphate + L-glutamate + 2 ADP + phosphate + 2 H(+) [RHEA:18633]
  L-glutamine + H2O = L-glutamate + NH4(+) [RHEA:15889]
  Function: Small subunit of the glutamine-dependent carbamoyl phosphate synthetase (CPSase). CPSase catalyzes the formation of carbamoyl phosphate from the ammonia moiety of glutamine, carbonate, and phosphate donated by ATP, constituting the first step of 2 biosynthetic pathways, one leading to arginine and/or urea and the other to pyrimidine nucleotides. The small subunit (glutamine amidotransferase) binds and cleaves glutamine to supply the large subunit with the substrate ammonia.
  Evidence for the pathway: by sequence model
Step 1 of 3: Carbamoyl phosphate synthase large chain, gene carB (MW1086), UniProt P58940, EC 6.3.4.16, 6.3.5.5
  hydrogencarbonate + L-glutamine + 2 ATP + H2O = carbamoyl phosphate + L-glutamate + 2 ADP + phosphate + 2 H(+) [RHEA:18633]
  hydrogencarbonate + NH4(+) + 2 ATP = carbamoyl phosphate + 2 ADP + phosphate + 2 H(+) [RHEA:18029]
  Cofactors: Mg(2+), Mn(2+)
  Evidence for the pathway: by sequence model
Step 2 of 3: Aspartate carbamoyltransferase catalytic subunit, gene pyrB (MW1083), UniProt P65619, EC 2.1.3.2
  carbamoyl phosphate + L-aspartate = N-carbamoyl-L-aspartate + phosphate + H(+) [RHEA:20013]
  Function: Catalyzes the condensation of carbamoyl phosphate and aspartate to form carbamoyl aspartate and inorganic phosphate, the committed step in the de novo pyrimidine nucleotide biosynthesis pathway.
  Evidence for the pathway: by sequence model
Step 3 of 3: Dihydroorotase, gene pyrC (MW1084), UniProt P65907, EC 3.5.2.3
  (S)-dihydroorotate + H2O = N-carbamoyl-L-aspartate + H(+) [RHEA:24296]
  Cofactors: Zn(2+)
  Function: Catalyzes the reversible cyclization of carbamoyl aspartate to dihydroorotate.
  Evidence for the pathway: by sequence model

Sub-pathway: UMP from orotate
Step 1 of 2: Orotate phosphoribosyltransferase, gene pyrE (MW1088), UniProt Q8NX25, EC 2.4.2.10
  orotidine 5'-phosphate + diphosphate = orotate + 5-phospho-alpha-D-ribose 1-diphosphate [RHEA:10380]
  Cofactors: Mg(2+)
  Evidence for the pathway: by sequence model
Step 2 of 2: Orotidine 5'-phosphate decarboxylase, gene pyrF (MW1087), UniProt P65596, EC 4.1.1.23
  orotidine 5'-phosphate + H(+) = UMP + CO2 [RHEA:11596]
  Function: Catalyzes the decarboxylation of orotidine 5'-monophosphate (OMP) to uridine 5'-monophosphate (UMP).
  Evidence for the pathway: by sequence model
